RAD21+SMC1A+SMC3+STAG1+STAG2
Organism: Homo sapiens
Identifier: complex of O60216_Q14683_Q8N3U4_Q8WVM7_Q9UQE7

Regulation collected from pathway and interaction resources:
MAJIN+TERB1+TERB2 complex activates RAD21+SMC1A+SMC3+STAG1+STAG2 [SIGNOR; PMID 27025256]
NIPBL (Nipped-B-like protein) activates RAD21+SMC1A+SMC3+STAG1+STAG2 [SIGNOR; PMID 28914604]
SGO1 (Shugoshin 1) activates RAD21+SMC1A+SMC3+STAG1+STAG2 [SIGNOR; PMID 24055156]
TERB2 (Telomere repeats-binding bouquet formation protein 2) activates RAD21+SMC1A+SMC3+STAG1+STAG2 [SIGNOR; PMID 27025256]
WAPL (Wings apart-like protein homolog) inhibits RAD21+SMC1A+SMC3+STAG1+STAG2 [SIGNOR; PMID 17113138]

Intercellular roles and location: intracellular